Causal activity model. Organism: Homo sapiens.

1. protein-macromolecule adaptor activity, enabled by AKIRIN2 [direct assay: PMID 34711951]
   input: IPO9 [PMID 34711951]; 26S proteasome complex [PMID 34711951]
   occurs in: nucleus [PMID 34711951]
   part of: proteasome localization [PMID 34711951]
   directly positively regulates (+) step 2 (IPO9 nuclear import signal receptor activity) [direct assay: PMID 34711951]
2. nuclear import signal receptor activity, enabled by IPO9 [direct assay: PMID 34711951]
   input: proteasome core complex [PMID 34711951]
   part of: protein import into nucleus (part of proteasome localization) [PMID 34711951]
   is causally upstream of, positive effect (+) step 3 (proteasome core complex endopeptidase activity) [direct assay: PMID 34711951]
3. endopeptidase activity, enabled by proteasome core complex [direct assay: PMID 34711951]
   occurs in: nucleus [PMID 34711951]
   part of: proteasomal protein catabolic process [PMID 34711951]

Gene products: AKIRIN2, IPO9

Model: Nuclear import of the proteasome by AKIRIN2 (Human)